BMP8B role in adipocyte differentiation inhibition (Human)
Organism: Homo sapiens
Type: Gene Ontology causal activity model

Activities:
1. cytokine activity, enabled by BMP8B [biological aspect of ancestor: GO_REF:0000033]
   occurs in: extracellular region [GO_REF:0000024]
   part of: negative regulation of cell differentiation [GO_REF:0000024]
   indirectly negatively regulates (-) step 2 (ACVR1B activin receptor activity, type I) [sequence similarity: GO_REF:0000024]

2. activin receptor activity, type I, enabled by ACVR1B [direct assay: PMID 9892009]
   input: SMAD2 [PMID 9892009]; SMAD3 [PMID 9892009]
   occurs in: plasma membrane (part of adipocyte) [PMID 9032295]
   part of: negative regulation of cell differentiation [GO_REF:0000024]
   directly positively regulates (+) step 4 (SMAD2 DNA-binding transcription activator activity, RNA polymerase II-specific) [direct assay: PMID 9892009]; step 3 (SMAD3 DNA-binding transcription activator activity, RNA polymerase II-specific) [direct assay: PMID 9892009]

3. DNA-binding transcription activator activity, RNA polymerase II-specific, enabled by SMAD3 [direct assay: PMID 24378993]
   occurs in: nucleus (part of adipocyte) [PMID 21145499]
   part of: negative regulation of cell differentiation [PMID 19816956]

4. DNA-binding transcription activator activity, RNA polymerase II-specific, enabled by SMAD2 [direct assay: PMID 31582430]
   occurs in: nucleus (part of adipocyte) [PMID 16751101]
   part of: negative regulation of cell differentiation [GO_REF:0000024]

Gene products: ACVR1B, BMP8B, SMAD2, SMAD3